Relations of Homo sapiens PA2G4P4 in Comparative Toxicogenomics Database, through Pathway Commons

PA2G4P4 is affected by cannabidiol [PMID 27918106]; cisplatin [PMID 27392435]; valproic acid [PMID 29154799].